# Protoveratrine A
KEGG compound C10815

## Properties
* Formula: C41H63NO14
* Exact mass: 793.4249
* Mol weight: 793.94

## Classification
* Phytochemical compounds > Alkaloids > Alkaloids derived by amination reactions > Steroid alkaloids
* Natural toxins > Phytotoxins > Alkaloids > Steroid alkaloids

## Cross-references
* CAS: 143-57-7
* PubChem: 12998
* ChEBI: 8594
* KNApSAcK: C00002256
* J-GLOBAL: J13.898C
